# STAT2 (signal transducer and activator of transcription 2)

Organism: Homo sapiens
Source: OmniPath curated transcription factor targets

Targets, with the resources that list them (103):
- RIGI (RNA sensor RIG-I): ARACNe-GTEx, DoRothEA, ENCODE-proximal, ReMap
- IFITM3 (interferon induced transmembrane protein 3): DoRothEA, ENCODE-proximal, ReMap
- SAMD9 (sterile alpha motif domain containing 9): ARACNe-GTEx, DoRothEA, ENCODE-proximal, HOCOMOCO, ReMap
- PRAME (PRAME nuclear receptor transcriptional regulator): ENCODE-proximal
- UBFD1 (ubiquitin family domain containing 1): DoRothEA, ENCODE-proximal, ReMap
- TRIM25 (tripartite motif containing 25): ARACNe-GTEx, DoRothEA, ENCODE-proximal, ReMap
- PDE4DIP (phosphodiesterase 4D interacting protein): ENCODE-proximal
- PARP14 (poly(ADP-ribose) polymerase family member 14): ARACNe-GTEx, DoRothEA, ENCODE-proximal, HOCOMOCO, ReMap
- ANKRD45 (ankyrin repeat domain 45): DoRothEA, ENCODE-proximal, ReMap
- SNAP29 (synaptosome associated protein 29): ENCODE-proximal
- BST2 (bone marrow stromal cell antigen 2): ARACNe-GTEx, DoRothEA, ENCODE-proximal, HOCOMOCO, KEGG, ReMap
- RBM43 (RNA binding motif protein 43): DoRothEA, ENCODE-proximal, ReMap
- PARP9 (poly(ADP-ribose) polymerase family member 9): ARACNe-GTEx, DoRothEA, ENCODE-proximal, HOCOMOCO, ReMap
- BATF2 (basic leucine zipper ATF-like transcription factor 2): DoRothEA, ENCODE-proximal, ReMap
- NUB1 (negative regulator of ubiquitin like proteins 1): DoRothEA, ENCODE-proximal, ReMap
- CIMAP1B (ciliary microtubule associated protein 1B): ENCODE-proximal
- ADAR (adenosine deaminase RNA specific): ARACNe-GTEx, DoRothEA, ENCODE-proximal, HOCOMOCO, ReMap
- PGC (progastricsin): ENCODE-distal
- PNPT1 (polyribonucleotide nucleotidyltransferase 1): ARACNe-GTEx, DoRothEA, ENCODE-proximal, ReMap
- GTPBP2 (GTP binding protein 2): ENCODE-proximal
- LAP3 (leucine aminopeptidase 3): DoRothEA, ENCODE-proximal, HOCOMOCO, ReMap
- DHX58 (DExH-box helicase 58): ARACNe-GTEx, DoRothEA, ENCODE-proximal, HOCOMOCO, ReMap
- IFNA13 (interferon alpha 13): CollecTRI, DoRothEA, ExTRI, NTNU.Curated, TRRUST; PMID 15827155, 22280068
- TRIM34 (tripartite motif containing 34): DoRothEA, ENCODE-proximal, HOCOMOCO, ReMap
- SCARB1 (scavenger receptor class B member 1): CollecTRI, DoRothEA, ExTRI, GEREDB, TRRUST; PMID 17998316
- PARP10 (poly(ADP-ribose) polymerase family member 10): ARACNe-GTEx, DoRothEA, ENCODE-proximal, HOCOMOCO, ReMap
- MAD2L1BP (MAD2L1 binding protein): DoRothEA, ENCODE-proximal, ReMap
- AGRN (agrin): ENCODE-proximal
- HIRA (histone cell cycle regulator): DoRothEA, ENCODE-proximal, ReMap
- PIM1 (Pim-1 proto-oncogene, serine/threonine kinase): DoRothEA, KEGG, KEGG-MEDICUS, ReMap
- OAS3 (2'-5'-oligoadenylate synthetase 3): DoRothEA, ENCODE-proximal, HOCOMOCO, KEGG, ReMap
- IRF9 (interferon regulatory factor 9): ARACNe-GTEx, CollecTRI, DoRothEA, ENCODE-proximal, ExTRI, ReMap; PMID 23916490
- NMI (N-myc and STAT interactor): DoRothEA, ENCODE-proximal, ReMap
- IFITM1 (interferon induced transmembrane protein 1): DoRothEA, ENCODE-proximal, HOCOMOCO, ReMap
- IRF1 (interferon regulatory factor 1): CollecTRI, DoRothEA, DoRothEA-A, ENCODE-proximal, ExTRI, HTRI, HTRIdb, ReMap, TFactS, TRRUST; PMID 8621447, 8647845, 9218597
- TRIM22 (tripartite motif containing 22): ARACNe-GTEx, DoRothEA, ENCODE-proximal, ReMap
- NAPA (NSF attachment protein alpha): DoRothEA, ENCODE-proximal, ReMap
- CCDC116 (coiled-coil domain containing 116): ENCODE-proximal
- SP110 (SP110 nuclear body protein): ARACNe-GTEx, DoRothEA, ENCODE-proximal, HOCOMOCO, ReMap
- PLSCR1 (phospholipid scramblase 1): DoRothEA, ENCODE-proximal, ReMap
- IFIT3 (interferon induced protein with tetratricopeptide repeats 3): CollecTRI, DoRothEA, ENCODE-proximal, ExTRI, HOCOMOCO, ReMap, TFactS, TRRUST; PMID 19351818, 20137113, 20403236, 21056555
- MRPL40 (mitochondrial ribosomal protein L40): DoRothEA, ENCODE-proximal, ReMap
- TMEM140 (transmembrane protein 140): DoRothEA, ENCODE-proximal, HOCOMOCO, ReMap
- TRIM69 (tripartite motif containing 69): DoRothEA, ENCODE-proximal, ReMap
- NOS2 (nitric oxide synthase 2): CollecTRI, DoRothEA, ExTRI, TRRUST; PMID 12586443, 17997753
- CCL2 (C-C motif chemokine ligand 2): CollecTRI, CytReg, DoRothEA, ExTRI, TRRUST; PMID 17167270, 20233899
- OAS1 (2'-5'-oligoadenylate synthetase 1): ARACNe-GTEx, CollecTRI, DoRothEA, ENCODE-proximal, ExTRI, HOCOMOCO, KEGG, NTNU.Curated, ReMap; PMID 22305621
- KLHDC7B (kelch domain containing 7B): ENCODE-proximal
- SHFL (shiftless antiviral inhibitor of ribosomal frameshifting): ENCODE-proximal
- NAPSA (napsin A aspartic peptidase): ENCODE-distal
- DTX3L (deltex E3 ubiquitin ligase 3L): ARACNe-GTEx, DoRothEA, ENCODE-proximal, HOCOMOCO, ReMap
- PSMB9 (proteasome 20S subunit beta 9): DoRothEA, ENCODE-proximal, ReMap
- TYMP (thymidine phosphorylase): ENCODE-proximal
- TXNIP (thioredoxin interacting protein): DoRothEA, ENCODE-proximal, ReMap
- USP18 (ubiquitin specific peptidase 18): DoRothEA, ENCODE-proximal, ReMap
- ZNF718 (zinc finger protein 718): ENCODE-proximal
- EARS2 (glutamyl-tRNA synthetase 2, mitochondrial): DoRothEA, ENCODE-proximal, ReMap
- TAP1 (transporter 1, ATP binding cassette subfamily B member): ARACNe-GTEx, DoRothEA, ENCODE-proximal, ReMap
- IFIT5 (interferon induced protein with tetratricopeptide repeats 5): DoRothEA, ENCODE-proximal, HOCOMOCO, ReMap
- DGCR8 (DGCR8 microprocessor complex subunit): ENCODE-proximal
- STAT2 (signal transducer and activator of transcription 2): DoRothEA, ENCODE-proximal, ReMap
- UBE2L6 (ubiquitin conjugating enzyme E2 L6): ARACNe-GTEx, DoRothEA, ENCODE-proximal, ReMap
- PML (PML nuclear body scaffold): ARACNe-GTEx, CollecTRI, DoRothEA, DoRothEA-A, ENCODE-proximal, ExTRI, HTRI, HTRIdb, ReMap, TRRUST; PMID 17062732
- OAS2 (2'-5'-oligoadenylate synthetase 2): ARACNe-GTEx, DoRothEA, ENCODE-proximal, HOCOMOCO, KEGG, ReMap
- NBPF1 (NBPF member 1): ENCODE-proximal
- IFI35 (interferon induced protein 35): ARACNe-GTEx, DoRothEA, ENCODE-proximal, HOCOMOCO, ReMap
- GMPR (guanosine monophosphate reductase): ENCODE-proximal
- ISG15 (ISG15 ubiquitin like modifier): DoRothEA, ENCODE-proximal, HOCOMOCO, KEGG, ReMap
- APOF (apolipoprotein F): ENCODE-proximal
- PI4KA (phosphatidylinositol 4-kinase alpha): ENCODE-proximal
- RSAD2 (radical S-adenosyl methionine domain containing 2): DoRothEA, ENCODE-proximal, ReMap
- ZNF595 (zinc finger protein 595): ENCODE-proximal
- LY6E (lymphocyte antigen 6 family member E): DoRothEA, ENCODE-proximal, ReMap
- SP100 (SP100 nuclear body protein): ARACNe-GTEx, DoRothEA, ENCODE-proximal, ReMap
- SDF2L1 (stromal cell derived factor 2 like 1): ENCODE-proximal
- IFI27 (interferon alpha inducible protein 27): DoRothEA, ENCODE-proximal, ReMap
- RCAN1 (regulator of calcineurin 1): CollecTRI, DoRothEA, TRRUST; PMID 22426484
- IFI6 (interferon alpha inducible protein 6): DoRothEA, ENCODE-proximal, HOCOMOCO, ReMap
- DDX60L (DExD/H-box 60 like): ARACNe-GTEx, DoRothEA, ENCODE-proximal, HOCOMOCO, ReMap
- CRKL (CRK like proto-oncogene, adaptor protein): ENCODE-proximal
- IFIT1 (interferon induced protein with tetratricopeptide repeats 1): DoRothEA, ENCODE-proximal, HOCOMOCO, ReMap
- YDJC (YdjC chitooligosaccharide deacetylase homolog): ENCODE-proximal
- ZC3HAV1 (zinc finger CCCH-type containing, antiviral 1): DoRothEA, ENCODE-proximal, HOCOMOCO, ReMap
- NUP214 (nucleoporin 214): ENCODE-proximal
- IFITM2 (interferon induced transmembrane protein 2): ENCODE-proximal
- PRMT1 (protein arginine methyltransferase 1): ENCODE-distal
- IRF7 (interferon regulatory factor 7): CollecTRI, DoRothEA, ENCODE-proximal, FANTOM4, HOCOMOCO, KEGG, ReMap, RegNetwork, TFactS, TRED; PMID 12768031, 10924517
- SCARB2 (scavenger receptor class B member 2): CollecTRI, DoRothEA, TRRUST; PMID 17998316
- ANKRD30BL (ankyrin repeat domain 30B like): ENCODE-proximal
- DDX60 (DExD/H-box helicase 60): DoRothEA, ENCODE-proximal, HOCOMOCO, ReMap
- CEMIP (cell migration inducing hyaluronidase 1): ENCODE-distal
- PTGS2 (prostaglandin-endoperoxide synthase 2): CollecTRI, DoRothEA, TRRUST; PMID 12586443
- HLA-E (major histocompatibility complex, class I, E): CollecTRI, ENCODE-proximal, ExTRI; PMID 17579067
- CMTR1 (cap methyltransferase 1): ARACNe-GTEx, DoRothEA, ENCODE-proximal, HOCOMOCO, ReMap
- BCR (BCR activator of RhoGEF and GTPase): ENCODE-proximal
- CMPK2 (cytidine/uridine monophosphate kinase 2): DoRothEA, ENCODE-proximal, HOCOMOCO, ReMap
- STAT1 (signal transducer and activator of transcription 1): ARACNe-GTEx, CollecTRI, DoRothEA, ENCODE-proximal, ReMap, TRRUST; PMID 21498520
- HERC6 (HECT and RLD domain containing E3 ubiquitin protein ligase family member 6): DoRothEA, ENCODE-proximal, ReMap
- DPEP1 (dipeptidase 1): ENCODE-distal
- TRIM21 (tripartite motif containing 21): ARACNe-GTEx, DoRothEA, ENCODE-proximal, HOCOMOCO, ReMap
- MX1 (MX dynamin like GTPase 1): ARACNe-GTEx, DoRothEA, ENCODE-proximal, HOCOMOCO, KEGG, ReMap
- THAP7 (THAP domain containing 7): ENCODE-proximal
- TESC (tescalcin): ENCODE-distal
